EC 4.4.1.23: 2-hydroxypropyl-CoM lyase

Reaction catalysed:
- (R)-2-hydroxypropyl-coenzyme M = (R)-1,2-epoxypropane + coenzyme M
- (S)-2-hydroxypropyl-coenzyme M = (S)-1,2-epoxypropane + coenzyme M
Other names: coenzyme M-epoxyalkane ligase; EaCoMT
Comments:
- Acts on both enantiomers of chiral epoxyalkanes to form the corresponding (R)- and (S)-2-hydroxyalkyl-CoM adducts.
- The enzyme will function with some other thiols (e.g., 2-sulfanylethanol) as the nucleophile.
- Uses short-chain epoxyalkanes from C2 (epoxyethane) to C6 (1,2-epoxyhexane).
- This enzyme forms component I of a four-component enzyme system (comprising EC 4.4.1.23 (component I), EC 1.8.1.5 (component II), EC 1.1.1.268 (component III) and EC 1.1.1.269 (component IV)) that is involved in epoxyalkane carboxylation in Xanthobacter sp. strain Py2.
- Formerly EC 4.2.99.19.
Class: Lyases (EC 4.-.-.-) > Carbon-sulfur lyases (EC 4.4.-.-) > Carbon-sulfur lyases (EC 4.4.1.-)
Rhea reactions: (R)-2-hydroxypropyl-coenzyme M = (R)-1,2-epoxypropane + coenzyme M (RHEA:19421); (S)-2-hydroxypropyl-coenzyme M = (S)-1,2-epoxypropane + coenzyme M (RHEA:20904)
Cofactors recorded on its proteins: Zn(2+) (1)
Pathways recorded on its proteins:
- Alkene metabolism; propylene degradation (1)

Swiss-Prot proteins (1 in 1 organisms):
- Xanthobacter versatilis: xecA1 (Q56837)
